superpathway of N-acetylglucosamine, N-acetylmannosamine and N-acetylneuraminate degradation

Source: MetaCyc pathway diagram

Processes:
1. N-acetylneuraminate <=> pyruvate + N-acetyl-D-mannosamine
   catalysed by: NanA (inhibited by 4-oxo-N-acetylneuraminate, p-chloromercuribenzoate, Cu2+, DL-glyceraldehyde, hydroxypyruvate, dihydroxyacetone, Fe2+, pyruvate, N-bromosuccinimide, diethylpyrocarbonate); NanL; NanA; N-acetylneuraminate lyase
2. ATP + N-acetyl-D-mannosamine => ADP + N-acetyl-D-mannosamine 6-phosphate + H+
   catalysed by: GNE; NanK; NanK (needs or is activated by Mg2+)
3. N-acetyl-D-mannosamine 6-phosphate => N-acetyl-D-glucosamine 6-phosphate
   catalysed by: NanE
4. N-acetyl-D-glucosamine 6-phosphate + H2O => acetate + D-glucosamine 6-phosphate
   catalysed by: NagA (needs or is activated by Zn2+) (inhibited by F6P, acetate, D-glucosamine 6-phosphate); NagA (needs or is activated by Co2+) (inhibited by N-ethylmaleimide, Cu2+, p-chloromercuribenzoate, EDTA); NagA
5. H2O + α-D-glucosamine 6-phosphate <=> F6P + ammonium
   catalysed by: GlmD; NagB; YhcJ + PII-UMP + PtsH + NagB (needs or is activated by N-acetyl-D-glucosamine 6-phosphate) (inhibited by 2-deoxy-2-amino glucitol-6-phosphate); glucosamine 6-phosphate isomerase 1 (inhibited by N-ethylmaleimide, 2-deoxy-2-amino glucitol-6-phosphate, iodoacetamide); glucosamine-6-phosphate deaminase

Identifier: GLCMANNANAUT-PWY
